Signaling Overlap between the Golgi Stress Response and Cysteine Metabolism in Huntington’s Disease
Signaling Overlap between the Golgi Stress Response and Cysteine Metabolism in Huntington’s Disease. Bindu D. Paul. Antioxidants (Basel). 2021 Sep;10(9):1468. PMC8465517, F3

The integrated stress response (ISR). ISR is activated by several stress stimuli. In mammals, these are sensed by four kinases: general control non-depressible 2 (GCN2), protein kinase R protein kinase R (PKR)-like ER kinase (PERK), Heme-regulated eIF2α kinase (HRI) and double stranded RNA dependent protein kinase (PKR), each of which respond to a set of stimuli. These kinases undergo autophosphorylation and phosphorylate the eukaryotic initiation factor 2α (eIF2α), which inhibits its catalytic activity and its function of delivering the initiator tRNA to the ribosome, thereby arresting global translation. Under these conditions, only certain mRNAs (such as that encoding ATF4) are translated. ATF4 functions either as a homodimer or heterodimer to transactivate its target genes. The pathway is referred to as ISR because signaling mediated by diverse stress stimuli converge upon a common pathway (eIF2α/ATF4 axis).
